MNXR154091: Conversion of 6-beta-hydroxy-methyl simvastatin lactone to acid form

Reaction: 6'-beta-hydroxy-methyl-simvastatin-lactone form + H2O = 6'-beta-hydroxy-methyl-simvastatin-acid form
Mass and charge balanced.
Compounds:
- 6'-beta-hydroxy-methyl-simvastatin-lactone form (MNXM744465; biggM:6hmsmv), C25H38O6, charge 0, SMILES CCC(C)(C)C(=O)OC1CC(CO)C=C2C=CC(C)C(CCC3CC(O)CC(=O)O3)C21
- H2O (WATER; mnx:WATER), H2O, charge 0, SMILES [H]O[H]
- 6'-beta-hydroxy-methyl-simvastatin-acid form (MNXM744466; biggM:6hmsmvacid), C25H40O7, charge 0, SMILES CCC(C)(C)C(=O)OC1CC(CO)C=C2C=CC(C)C(CCC(O)CC(O)CC(=O)O)C21

The same reaction in each source database:
- BiGG 6HMSMVACIDhep (Conversion of 6-beta-hydroxy-methyl simvastatin lactone to acid form): H+ + 6'-beta-hydroxy-methyl-simvastatin-acid form = H2O H2O + 6'-beta-hydroxy-methyl-simvastatin-lactone form
- VMH 6HMSMVACIDhep: Water + 6-beta-hydroxy-methyl-simvastatin-lactone form => h + 6-beta-hydroxy-methyl-simvastatin-acid form
